A drug

Properties:
  Formula: C6H10CaO4
  Exact mass: 186.0205
  Mol weight: 186.22

Efficacy:
  Pharmaceutic aid (preservative)

Name of this drug: Calcium propionate (NF)
KEGG drug D09875

Comment:
  Same as: C18379

Cross-references:
  CAS: 4075-81-4
  PubChem: 135626629
